Regulon: Fur regulon
Species: Synechococcus sp. PCC 7002
Database: RegPrecise 3
Biological process: Iron homeostasis
Effector: Iron ion, (Fe2+)
Regulator family: FUR
Regulator locus tag: SYNPCC7002_A1649
Regulog: Fur - Cyanobacteria
Regulator type: Transcription factor
Regulation mode: repressor
Size: 31 genes in 17 operons
Method: comparative genomics reconstruction; positions are relative to the first gene's start codon

Regulated operons:
Operon chlL-cce_4533-chlN
  Site: TTTTATAAAAACTCTAAGT at -126 (score 3.6)
  chlL (SYNPCC7002_A2347): Light-independent protochlorophyllide reductase, iron-sulfur ATP-binding protein
  cce_4533 (SYNPCC7002_A2346): Conserved hypothetical protein
  chlN (SYNPCC7002_A2345): Light-independent protochlorophyllide reductase, subunit N
Operon fhuA-fecB
  Site: ATTAAGAACTTTTTGAAGT at -46 (score 3.2)
  fhuA (SYNPCC7002_G0103): Outer membrane ferrichrome-iron receptor
  fecB (SYNPCC7002_G0102): Fe(3+) dicitrate ABC transport system, substrate-binding protein
Operon iutA-fecB
  Site: TTTGAGAATTATTTTTAGT at -38 (score 4.6)
  iutA (SYNPCC7002_G0006): Ferric aerobactin receptor
  fecB (SYNPCC7002_G0005): Fe(3+) dicitrate ABC transport system, substrate-binding protein
Operon pchR
  Site: ATTGAGAATAATTAGTAAT at -68 (score 5.4)
  pchR (SYNPCC7002_G0104): Predicted siderophore synthesis regulator, AraC family
Operon iutA-fepB
  Site: ATTGAGATAATCTCTTAAT at -67 (score 4.6)
  iutA (SYNPCC7002_G0138): Ferric aerobactin receptor
  fepB (SYNPCC7002_G0139): Fe(3+) dicitrate ABC transport system, substrate-binding protein
Operon SYNPCC7002_G0090-SYNPCC7002_G0089-fecC-fecD-fecE
  Site: ATTGAAATAAATTCTTATT at -83 (score 5.2)
  SYNPCC7002_G0090: TonB family protein
  SYNPCC7002_G0089: Conserved hypothetical protein
  fecC (SYNPCC7002_G0088): Fe(3+) dicitrate ABC transport system, permease protein 1
  fecD (SYNPCC7002_G0087): Fe(3+) dicitrate ABC transport system, permease protein 2
  fecE (SYNPCC7002_G0086): Fe(3+) dicitrate ABC transport system, ATP-binding protein
Operon exbB-exbD
  Site: ATTAAGAGATTATCTCAAT at -279 (score 4.2)
  exbB (SYNPCC7002_G0137): Iron-siderophore complex transporter
  exbD (SYNPCC7002_G0136): Iron-siderophore complex transporter
Operon SYNPCC7002_A2351
  Site: TTTATTATTGTTTTTTAGT at -216 (score 2.9)
  SYNPCC7002_A2351: Conserved hypothetical protein
Operon SYNPCC7002_G0061-SYNPCC7002_G0062
  Site: ATTGATAAATAATTTAAGT at -62 (score 4.1)
  SYNPCC7002_G0061: Two-component sensor histidine kinase
  SYNPCC7002_G0062: Two-component response regulator, LuxR family
Operon afuC
  Site: GTTGAGAATAGTTCTTAAT at -83 (score 5.1)
  afuC (SYNPCC7002_A0871): Predicted Fe(3+) ABC transport system, ATP-binding protein
Operon apcF
  Site: TTTTATTATTTTTTTTAAA at -257 (score 3.3)
  apcF (SYNPCC7002_A1631): Allophycocyanin, beta subunit
Operon psaA-psaB
  Site: AGTTTTAAATATTGTTAAT at -206 (score 3.4)
  psaA (SYNPCC7002_A1961): Photosystem I P700 chlorophyll A apoprotein A1
  psaB (SYNPCC7002_A1962): Photosystem I P700 chlorophyll A apoprotein A2
Operon nifJ
  Site: TTTTCTTATAACTTTTAGC at -165 (score 2.2)
  nifJ (SYNPCC7002_A1443): Pyruvate-flavodoxin oxidoreductase
Operon chlH
  Site: ATAGTTATAAATTTTTAAT at -57 (score 3.8)
  chlH (SYNPCC7002_A1018): Protoporphyrin IX magnesium chelatase, subunit H
Operon SYNPCC7002_A0913
  Sites: TTTTTACAACATTTTTAAA at -146 (score 2.2); AATGAGAAAATTTTGATAT at -68 (score 3.8)
  SYNPCC7002_A0913: Conserved hypothetical protein
Operon fur
  Site: GTTAGTATTTATTTGCAAT at -88 (score 3.5)
  fur (SYNPCC7002_A1649): Ferric uptake regulator, Fur family
Operon pchR-SYNPCC7002_G0098-fecB
  Site: ATTTCTTATTAATATAAAT at -94 (score 3.7)
  pchR (SYNPCC7002_G0099): Predicted siderophore synthesis regulator, AraC family
  SYNPCC7002_G0098: Predicted TonB-dependent siderophore receptor
  fecB (SYNPCC7002_G0097): Fe(3+) dicitrate ABC transport system, substrate-binding protein
